Pathway figure: Proposed mechanism by which type 2 diabetes (T2DM) and aerobic exercise can affect the brain and lead to alterations of hippocampal glucose metabolism with subsequent effects on synaptic plasticity-associated proteins
Paper: Mechanisms of Aerobic Exercise Upregulating the Expression of Hippocampal Synaptic Plasticity-Associated Proteins in Diabetic Rats. Jingjing Li, et al. Neural Plast. 2019;2019:7920540. PMC6398012, F6
Text mining of the figure suggests these Homo sapiens genes: SIRT1, MTOR, NLRP3, IL16

Caption: Proposed mechanism by which type 2 diabetes (T2DM) and aerobic exercise can affect the brain and lead to alterations of hippocampal glucose metabolism with subsequent effects on synaptic plasticity-associated proteins. It also suggests a mechanistic pathway by which insulin signaling, energy deficits, and inflammation can regulate hippocampal plasticity and function.
